3 reactions in ModelSEED biochemistry, ordered through shared intermediates.

1. notoamide S => 2 H+ + notoamide E
  unnamed reaction, rxn40866
2. NADPH + O2 + H+ + notoamide E => H2O + NADP + notoamide C
  unnamed reaction, rxn45039
3. NADPH + O2 + H+ + notoamide E => H2O + NADP + notoamide D
  unnamed reaction, rxn46513

Name of this MetaCyc pathway: notoamide C and D biosynthesis
Classes: Alkaloid Biosynthesis; Nitrogen-Containing Secondary Compound Biosynthesis; Secondary Metabolite Biosynthesis